# Myeloperoxidase (MPO, UniProt P05164)

Organism: Homo sapiens
Cofactors: 2 Calcium, 2 Heme
EC: 1.11.2.2
Copies in the complex: 2

## Function
Part of the host defense system of polymorphonuclear leukocytes. It is responsible for microbicidal activity against a wide range of organisms. In the stimulated PMN, MPO catalyzes the production of hypohalous acids, primarily hypochlorous acid in physiologic situations, and other toxic intermediates that greatly enhance PMN microbicidal activity.

## Reactions catalysed
Etoposide catechol + NAD => Etoposide ortho-quinone + NADH
Teniposide catechol derivative + NAD => Teniposide o-quinone derivative + NADH
Isoniazid + Hydrogen peroxide => Isonicotinoyl radical + 2 Water + Diimine